Pathway: sphingolipid metabolism
Organism: Dictyostelium discoideum (Social amoeba)

Class: Lipid metabolism

Member: Sphingomyelinase DDB_G0288017, gene DDB_G0288017, UniProt Q1ZXD9, EC 3.1.4.12
  a sphingomyelin + H2O = phosphocholine + an N-acylsphing-4-enine + H(+) [RHEA:19253]
  Cofactors: Mg(2+)
Member: 3-ketodihydrosphingosine reductase, gene ksrA-1, UniProt Q556J2, EC 1.1.1.102
  3-oxosphinganine + NADPH + H(+) => sphinganine + NADP(+) [RHEA:22640]
  Location: Endoplasmic reticulum
  Function: Catalyzes the reduction of 3'-oxosphinganine (3-ketodihydrosphingosine/KDS) to sphinganine (dihydrosphingosine/DHS), the second step of de novo sphingolipid biosynthesis.
Member: Sphingosine-1-phosphate lyase, gene sglA, UniProt Q54RV9, EC 4.1.2.27
  sphinganine 1-phosphate = hexadecanal + phosphoethanolamine [RHEA:18593]
  Cofactors: pyridoxal 5'-phosphate
  Location: Endoplasmic reticulum membrane; Single-pass membrane protein
  Function: Cleaves phosphorylated sphingoid bases (PSBs), such as sphingosine-1-phosphate, into fatty aldehydes and phosphoethanolamine (By similarity). Sphingosine-1-phosphate (S1P) probably acts intracellularly as a second messenger perhaps by promoting cell proliferation; the absence of S1P lyase increases its concentration. This leads to increased lateral pseudopod formation as well as defects in the efficiency of chemotaxis (PubMed:15476260). Overexpression of S1P lyase causes decreased growth rates, entry into stationary phase at lower cell density and increased sensitivity to the antitumor agents cisplatin and carboplatin; these effects are more pronounced in cells that express more enzyme (PubMed:15190000).
Member: Serine palmitoyltransferase 1, gene sptA, UniProt Q55FL5, EC 2.3.1.50
  L-serine + hexadecanoyl-CoA + H(+) = 3-oxosphinganine + CO2 + CoA [RHEA:14761]
  Cofactors: pyridoxal 5'-phosphate
  Location: Endoplasmic reticulum membrane; Single-pass membrane protein
  Function: Component of serine palmitoyltransferase (SPT), which catalyzes the committed step in the synthesis of sphingolipids, the condensation of serine with palmitoyl CoA to form the long chain base 3-ketosphinganine.
Member: Serine palmitoyltransferase 2, gene sptB, UniProt Q54EX5, EC 2.3.1.50
  L-serine + hexadecanoyl-CoA + H(+) = 3-oxosphinganine + CO2 + CoA [RHEA:14761]
  Cofactors: pyridoxal 5'-phosphate
  Location: Endoplasmic reticulum membrane; Single-pass membrane protein
  Function: Catalytic subunit of serine palmitoyltransferase (SPT), which catalyzes the committed step in the synthesis of sphingolipids, the condensation of serine with palmitoyl CoA to form the long chain base 3-ketosphinganine.
